Reaction: 6-Oxo-2-hydroxy-7-(4'-chlorophenyl)-3,8,8,8-tetrachloroocta-2E,4E-dienoate <-> 4-Chlorobenzoate (SABIO-RK)